Pathway figure: NAD biosynthetic pathways
Paper: NAMPT and NAPRT: Two Metabolic Enzymes With Key Roles in Inflammation. Valentina Audrito, et al. Front Oncol. 2020;10:358. PMC7096376, F2
Text mining of the figure suggests these Homo sapiens genes: NAMPT, NAPRT, NRK, QPRT
Text mining of the figure suggests these Mus musculus genes: Nampt, Naprt, Nrk, nr, Qprt

Caption: NAD biosynthetic pathways. NAD can be synthetized de novo starting from Trp (pink rectangle), or through salvage routes from Nam and NR (green rectangle), or metabolizing Na in the Preiss-Handler pathway (light blue rectangle). NAD-precursors are indicated in the blue ovals. The rate-limiting enzymes of each biosynthetic pathway are indicated in red, the other enzymes involved in the reactions in orange. For NAMPT and NAPRT crystal structures are shown. NAD synthesized from Nam via NAMPT is in turn used by NAD-consuming enzyme activities that release Nam, making it available for continuous NAD regeneration. NAMPT, nicotinamide phosphoribosyltransferase; NAPRT, nicotinate phosphoribosyltransferase; NRK, nicotinamide riboside kinase; QPRT, quinolinate phosphoribosyltransferase; NMNATs, nicotinamide mononucleotide adenylltransferases; NADS, NAD synthase; Nam, nicotinamide; NR, nicotinamide riboside; Na, nicotinic acid; Trp, tryptophan; QA, quinolinic acid; NMN, nicotinamide mononucleotide; NAMN, nicotinate mononucleotide; NAAD, nicotinate adenine dinucleotide; NADase, NAD-glycohydrolase; ARTs, mono adenosine diphosphate (ADP)-ribose transferases; PARPs, poly ADP-ribose polymerases.
